Organism: Homo sapiens
Type: transporter
Location: Melanosome; Membrane; Multi-pass membrane protein (Probable)
General function: Involved in sodium:dicarboxylate symporter activity
Specific function: Has a broad substrate specificity, a preference for zwitterionic amino acids, and a sodium-dependence. It accepts as substrates all neutral amino acids, including glutamine, asparagine, and branched-chain and aromatic amino acids, and excludes methylated amino acids, anionic amino acids, and cationic amino acids. Act as a cell surface receptor for feline endogenous virus RD114, baboon M7 endogenous virus and type D simian retroviruses
Domains: SDF (PF00375)

Pathways
Argininemia (SMP00357); Argininosuccinic Aciduria (SMP00003); Carbamoyl Phosphate Synthetase Deficiency (SMP00002); Citrullinemia Type I (SMP00001); Glutaminolysis and Cancer (SMP02298); Ornithine Transcarbamylase Deficiency (OTC Deficiency) (SMP00205); Urea Cycle (SMP00059); Warburg Effect (SMP00654)

Associated metabolites
Sodium; L-Asparagine; L-Glutamine (PMID 16197915, 16516348, 17046712, 17094966, 17127344)

Gene Ontology
Component: membrane; cell part
Function: transporter activity; transmembrane transporter activity; substrate-specific transmembrane transporter activity; organic acid transmembrane transporter activity; carboxylic acid transmembrane transporter activity; dicarboxylic acid transmembrane transporter activity; sodium:dicarboxylate symporter activity
Process: dicarboxylic acid transport; carboxylic acid transport; organic acid transport; establishment of localization; transport

References
PMID 19349973, PMID 14702039, PMID 15489334, PMID 18669648, PMID 19690332, PMID 17081983, PMID 19413330, PMID 17081065, PMID 8702519, PMID 10051606, PMID 10196349, PMID 11350958

Protein: Neutral amino acid transporter B(0) (gene SLC1A5, UniProt Q15758, HMDBP01955, locus 19q13.3); also called ATB(0), Baboon M7 virus receptor, RD114/simian type D retrovirus receptor, Sodium-dependent neutral amino acid transporter type 2, Solute carrier family 1 member 5